CQA 206-291
Homo sapiens, Comparative Toxicogenomics Database, MeSH C059483

Interactions in context:
- CYP3A4 protein results in increased metabolism of CQA 206-291 (PMID 1346997)
- CYP3A5 protein results in increased metabolism of CQA 206-291 (PMID 1346997)
